antalarmin
Ovis aries, Comparative Toxicogenomics Database, MeSH C103016

Interactions in context:
- antalarmin binds to and results in decreased activity of CRHR1 protein (PMID 9645712)
